cypermethrin
Sus scrofa, Comparative Toxicogenomics Database, MeSH C017160

Effects on cell and tissue processes:
- cypermethrin results in decreased cortical granule, in Oocytes (PMID 37442269)
- Glutathione inhibits the reaction [cypermethrin results in decreased cortical granule], in Oocytes (PMID 37442269)
- cypermethrin results in decreased endoplasmic reticulum, in Oocytes (PMID 37442269)
- Glutathione inhibits the reaction [cypermethrin results in decreased endoplasmic reticulum], in Oocytes (PMID 37442269)
- cypermethrin affects mitochondrion distribution, in Oocytes (PMID 37442269)
- Glutathione inhibits the reaction [cypermethrin affects mitochondrion distribution], in Oocytes (PMID 37442269)
- cypermethrin results in increased negative regulation of oocyte maturation, in Oocytes (PMID 37442269)
- Glutathione inhibits the reaction [cypermethrin results in increased negative regulation of oocyte maturation], in Oocytes (PMID 37442269)
- cypermethrin results in decreased polar body extrusion after meiotic divisions, in Oocytes (PMID 37442269)
- Glutathione inhibits the reaction [cypermethrin results in decreased polar body extrusion after meiotic divisions], in Oocytes (PMID 37442269)
- cypermethrin results in increased positive regulation of apoptotic process, in Oocytes (PMID 37442269)
- Glutathione inhibits the reaction [cypermethrin results in increased positive regulation of apoptotic process], in Oocytes (PMID 37442269)
- cypermethrin results in increased positive regulation of reactive oxygen species biosynthetic process, in Oocytes (PMID 37442269)
- Glutathione inhibits the reaction [cypermethrin results in increased positive regulation of reactive oxygen species biosynthetic process], in Oocytes (PMID 37442269)
